# C6orf15
Organism: Homo sapiens
Identifier: Q6UXA7
Protein name: Uncharacterized protein C6orf15

Regulation collected from pathway and interaction resources:
1. Small molecules without a cited paper, each acts on C6orf15: 60750 [CancerDrugsDB]

Intercellular roles and location: ecm, intracellular, ligand, secreted